Organism: Escherichia coli K-12 MG1655
Source: RegulonDB 14.5
Location: 1082243-1084647, forward strand
Promoter sequences: the transcription start is the capital letter

Genes in order:
1. efeO (b1018): Fe(2+) transport system protein EfeO
2. efeB (b1019): heme-containing peroxidase/deferrochelatase

Transcription units:
- efeO, efeB; repressed by [2Fe-2S] cluster. Weak evidence.

Operon: efeOB
